1-carbapen-2-em-3-carboxylic acid biosynthetic gene cluster from Pectobacterium carotovorum (MIBiG BGC0001847)

Organism: Pectobacterium carotovorum (NCBI taxon 554)
Biosynthetic class: other
Locus: U17224.2
Annotation: completeness unknown, quality questionable.

Compounds
- 1-carbapen-2-em-3-carboxylic acid: C7H7NO3, 153.0426 Da; SMILES O=C1C[C@@H]2N1C(C(O)=O)=CC2; structure evidence: NMR [doi:10.1002/cbic.200300908]; Experimental values match with authentic standard (optical rotation measurements matched to previously published chemical structures) [doi:10.1002/cbic.200300908]; database ids pubchem:194860

Genes, in cluster order
- carR (AAC45995.1; 244 aa, + strand): CarR. predicted role: regulatory
- carA (AAD38229.1; 503 aa, + strand): CarA. predicted role: biosynthetic; domains BLS, Asn_synthase
- carB (AAD38230.1; 250 aa, + strand): CarB. predicted role: biosynthetic, additional; domain order ECH
- carC (AAD38231.1; 273 aa, + strand): CarC. predicted role: biosynthetic, additional; domain order TauD
- carD (AAD38232.1; 376 aa, + strand): CarD
- carE (AAD38233.1; 92 aa, + strand): CarE
- carF (AAD38234.1; 288 aa, + strand): CarF. predicted role: other
- carG (AAD38235.1; 177 aa, + strand): CarG
- carH (AAD38236.1; 184 aa, + strand): CarH
- kduI (AAD38237.1; 278 aa, - strand): KduI
- kdgT (AAD38238.1; 318 aa, - strand): KdgT
- rexZ (AAD38239.1; 262 aa, - strand): RexZ. predicted role: regulatory

References: PMID 9402024, doi:10.1002/cbic.200300908